One subsystem of iEC042_1314, a genome-scale metabolic model of Escherichia coli 042: 1 reaction and 1 gene.

1. Salicylate synthase, EC 4.2.99.21
   Isochorismate => Pyruvate + Salicylate  (cytosol)
   Genes: ybtS
   Rhea 27875, 27876; KEGG R06602; MetaNetX MNXR104269

Subsystem: siderophore biosynthesis